Curated chemical-gene interactions, Comparative Toxicogenomics Database
Organism: Homo sapiens

The compound binds to protein:
- HRH3, HRH4 (PMID 22003888)

The compound affects the expression of protein:
- IFNG, IL5 (PMID 17346280)

The compound results in decreased expression of protein:
- CCL2 (PMID 17507084)

The compound analog binds to protein:
- HRH3 (PMID 22003888)

The compound results in increased expression of protein:
- IL16 (PMID 12235264)

Interactions in context:
- the compound promotes the reaction [Isoproterenol results in increased activity of ADRB2 protein] (PMID 17196553)
- [HRH4 protein results in increased susceptibility to the compound] which results in decreased expression of CCND1 protein (PMID 22363581)
- [HRH4 protein results in increased susceptibility to the compound] which results in decreased expression of CDK2 protein (PMID 22363581)
- [HRH4 protein results in increased susceptibility to the compound] which results in increased expression of CDKN1A protein (PMID 22363581)
- [HRH4 protein results in increased susceptibility to the compound] which results in increased expression of CDKN1B protein (PMID 22363581)
- HRH2 protein promotes the reaction [the compound results in increased expression of IL16 protein] (PMID 12235264)
- the compound binds to and results in decreased activity of HRH3 protein (PMID 12706455)
- 1-((5-chloro-1H-indol-2-yl)carbonyl)-4-methylpiperazine inhibits the reaction [[the compound binds to and results in increased activity of HRH4 protein] which results in increased abundance of Calcium] (PMID 17507084)
- 1-((5-chloro-1H-indol-2-yl)carbonyl)-4-methylpiperazine inhibits the reaction [HRH4 protein results in increased susceptibility to the compound] (PMID 22363581)
- the compound binds to and results in increased activity of HRH4 protein (PMID 17507084)
- [the compound binds to and results in increased activity of HRH4 protein] which results in increased abundance of Calcium (PMID 17507084)
- HRH4 protein results in increased susceptibility to the compound (PMID 22363581)
- the compound inhibits the reaction [SLC22A3 protein results in increased uptake of 1-Methyl-4-phenylpyridinium] (PMID 12411423)

Compound: clobenpropit (MeSH C086108)
